Complex: HDAC3-PPARG-RB1 complex
Species: Homo sapiens
Database: CORUM
Description: Disruption of the HDAC3-PPARG-RB1 complex by phosphorylation of RB1 or inhibition of HDAC3 activity results in the activation of PPARG, translating to an increase in adipogenesis. Ligand binding stimulates recruitment of RB1 by PPARG.
Synonyms: HDAC3-PPARG-RB1 complex
Functions: nucleus; histone H4 acetyltransferase activity; cellular response to hormone stimulus; negative regulation of DNA-templated transcription; regulation of adipose tissue development
Drugs: Using luciferase reporter gene experiments in mouse embryonic fibroblasts (MEFs), it was shown that rosiglitazone increases the activity of the HDAC3-PPARG-RB1 complex (PMID: 12479814). However, RB1 acts as inhibitor of PPARG transactivation activity.
Cell line: COS cells; U2OS cells
Purification: coimmunoprecipitation; gst pull down; chromatin immunoprecipitation assay
Reference: PMID 12479814

Subunits (3):
- HDAC3 (histone deacetylase 3): Histone deacetylase 3
- PPARG (peroxisome proliferator activated receptor gamma): Peroxisome proliferator-activated receptor gamma
- RB1 (RB transcriptional corepressor 1): Retinoblastoma-associated protein
